NIF3L1 (Homo sapiens): relations recorded in Comparative Toxicogenomics Database

NIF3L1 is affected by (-)-epigallocatechin 3-gallate [PMID 22079256]; 2-methylcholine [PMID 21179406]; 4,4'-sulfonyldiphenol [PMID 34186270]; Bisphenol B [PMID 34186270]; Lactic Acid [PMID 30851411]; N(alpha)-methyl-L-tryptophan [PMID 31054353]; Resveratrol [PMID 23557933]; all-trans-retinoic acid [PMID 33167477]; aristolochic acid A [PMID 33212167]; atrazine [PMID 22378314]; benzo[a]pyrene diol epoxide I [PMID 19150397, 20382639]; bisphenol A [PMID 34186270, 37664457]; cadmium dichloride [PMID 24527689]; calcitriol [PMID 21592394]; copper(II) sulfate [PMID 19549813]; cyclosporin A [PMID 25562108]; doxorubicin [PMID 29803840]; ethyl methanesulfonate [PMID 23649840]; formaldehyde [PMID 23649840]; gallic acid [PMID 34408198]; ivermectin [PMID 32959892]; menadione [PMID 20044591]; methyl methanesulfonate [PMID 23649840]; paracetamol [PMID 21420995, 26690555, 33387578]; phenobarbital [PMID 19159669, 35881160].
NIF3L1 is affected by potassium chromate [PMID 22079256]; quercetin [PMID 21632981]; testosterone [PMID 21592394]; valproic acid [PMID 21427059, 23179753].